Automatic matches of the figure's words to Homo sapiens gene names (unchecked): GSS, SLC3A2, GC, GPX4, LPCAT3, ACSL4, ADA, TF, KLHL27, STEAP3, CP, PCBP2
Automatic matches of the figure's words to Mus musculus gene names (unchecked): Gss, Psl3, Slc3a2, Gc, Gpx4, Lpcat3, Acsl4, Ada, Ipp, Steap3, Cp, Pcbp2, Prnp

Caption: Lipid Pathway Enrichment Analysis (LIPEA) has shown that the autophagy pathway is involved in the phosphorylation of exosomes from PC3 and DU-145 cells. Copyright from Lipid Pathway Enrichment Analysis (LIPEA).
Paper: Changes in phospholipid metabolism in exosomes of hormone-sensitive and hormone-resistant prostate cancer cells. Xianlin Yi, et al. J Cancer. 2021;12(10):2893-2902. PMC8040901, F3
Pathway figure: Lipid Pathway Enrichment Analysis (LIPEA) has shown that the autophagy pathway is involved in the phosphorylation of exosomes from PC3 and DU-145 cells
